Category: Cation Channel-forming Heat Shock Protein-70 (Hsp70)
Organism: Homo sapiens
Source: TCDB, family

Members (3):
HSPA1A, HSPA1B, HSPA5